DSB Repair Pathways
Exploiting the Microhomology-Mediated End-Joining Pathway in Cancer Therapy. Jeffrey Patterson-Fortin, et al. Cancer Res. ;80(21):4593-4600. PMC7641946, F1

Repair of DSBs is a stepwise pathway. (A) NHEJ. (1) Ku70-Ku80 (Ku) heterodimer recognizes DSB end. (2) Recruitment of DNA-PKcs to Ku70-Ku80 heterodimer-DSB ends. If incompatible ends, further processing is required. (3) Ligation of DNA ends by XRCC4-DNA ligase IV. (B) HR. (1) MRN, stimulated by CtIP performs end-resection. (2) ssDNA is bound by RPA. (3) RAD51 replaces RPA, forming a RAD51-ssDNA nucleoprotein filament. (4) RAD51-ssDNA nucleoprotein filament performs strand invasion of the sister chromatid, leading to template-dependent strand extension followed by strand annealing. (C) MMEJ. (1) PARP-1 competes with Ku70–80 to bind DSBs ends, recruiting MRN and CtIP. (2) End-resection is initiated by MRN, stimulated by CtIP, in a stepwise manner first with the creation of a 3’ single-strand region endonucleolytically, subsequently followed by 3’ to 5’ exonucleolytic digestion. (3) Competition for binding of single-stranded DNA by RPA or HMCES with HMCES-ssDNA coating favored by MMEJ. (4) End-bridging and microhomology alignment. End-bridging is mediated by a combination of PARP-1, MRN, and POLQ. (5) Flap processing. Non-homologous 3’ tails are removed by ERCC1/XPF, FEN1, and likely as-yet identified endonucleases. Non-homologous 5’ tails are removed by FEN1. (6) POLQ gap filling. POLQ can uniquely prime DNA synthesis from non-optimal base-pairing leading distinctive templated insertions. (7) Ligation of ends by LIG3/XRCC1. See text for more details.

Possible Homo sapiens genes, matched automatically to the figure's text: XRCC4, RAD51, POLQ, HMCES, FEN1, XRCC1, LIG3
